A compound

Properties
* Formula: C27H24ClN3O2
* Exact mass: 457.1557
* Mol weight: 457.95

Pathways
* Benzodiazepine family (map07117)

The compound described above: LY-202769
KEGG compound C15104
Also called: 2-[2-(5-Chloro-1H-indol-3-yl)ethyl]-3-[3-(1-methylethoxy)phenyl]-4(3H)-quinazolinone

Cross-references
* CAS: 139543-40-1
* PubChem: 17396101
* ChEBI: 79623
* J-GLOBAL: J2.792.870F
